Organism: Homo sapiens

Regulation collected from pathway and interaction resources:
- FOXP3 (Forkhead box protein P3) regulates transcription of [this gene product] [HTRIdb; PMID 20554955]

Target: CROCCP3
Identifier: Q8IVE0
Protein name: Putative ciliary rootlet coiled-coil protein-like 2 protein